Data on one enzyme class from the literature (BRENDA)
Reaction: D-sedoheptulose 7-phosphate = D-glycero-D-manno-heptose 7-phosphate

Natural substrates and products:
- the gmhA gene product is essential for the expression of wild-type lipooligosaccharide by this pathogen; [Haemophilus] ducreyi [Bauer 1998]
- D-sedoheptulose 7-phosphate -> D-glycero-alpha,beta-D-manno-heptose 7-phosphate (first step of the biosynthesis of the inner core lipopolysaccharide precursor, ADP-L-glycero-D-manno-heptose); Escherichia coli [Brooke 1996b]
- D-sedoheptulose 7-phosphate -> D-glycero-alpha,beta-D-manno-heptose 7-phosphate (synthesis of ADP-D-beta-D-heptose in Escherichia coli requires three proteins, GmhA (sedoheptulose 7-phosphate isomerase), HldE (bifunctional D-beta-D-heptose 7-phosphate kinase/D-beta-D-heptose 1-phosphate adenylyltransferase), and GmhB (D,D-heptose 1,7-bisphosphate phosphatase)); Escherichia coli [Kneidinger 2002]
- D-sedoheptulose 7-phosphate -> D-glycero-D-manno-heptose 7-phosphate; Aneurinibacillus thermoaerophilus, Clostridium acetobutylicum, Haemophilus influenzae, Helicobacter pylori J99, Mycobacterium tuberculosis, Neisseria meningitidis, Pseudomonas aeruginosa, Salmonella enterica subsp. enterica serovar Typhimurium, Vibrio cholerae, Yersinia pestis, Escherichia coli, Campylobacter jejuni, Burkholderia mallei, Burkholderia pseudomallei, Mycobacterium tuberculosis H37Rv [Kneidinger 2002, Valvano 2002]
- D-sedoheptulose 7-phosphate -> D-glycero-D-manno-heptose 7-phosphate (first committed step in the formation of ADP-heptose); Pseudomonas aeruginosa, Escherichia coli [Taylor 2008]
- D-sedoheptulose 7-phosphate <=> D-glycero-D-manno-heptose 7-phosphate; Escherichia coli [Durka 2011]
- D-sedoheptulose 7-phosphate <=> D-glycero-D-manno-heptose 7-phosphate (the enzyme is involved in the biosynthesis of nucleotide-activated heptose); Aneurinibacillus thermoaerophilus [Kneidinger 2001]

Substrates and products:
- D-sedoheptulose 7-phosphate -> D-glycero-alpha,beta-D-manno-heptose 7-phosphate; Escherichia coli [Kneidinger 2002]
- D-sedoheptulose 7-phosphate -> D-glycero-D-manno-heptose 7-phosphate; Leptospira interrogans, Burkholderia pseudomallei, Burkholderia pseudomallei K96243, Helicobacter pylori, Helicobacter pylori 26695 [Umamaheswari 2010, Harmer 2010, Yu 2016]
- D-sedoheptulose 7-phosphate -> D-glycero-D-manno-heptose 7-phosphate (it is postulated that GmhA acts through an enediol-intermediate isomerase mechanism); Pseudomonas aeruginosa, Escherichia coli [Taylor 2008]
- D-sedoheptulose 7-phosphate <=> D-glycero-D-manno-heptose 7-phosphate; Aneurinibacillus thermoaerophilus [Kneidinger 2001]

Metals and ions:
- Zn2+ (the enzyme contains a zinc ion at the heart of its active site, this ion stabilizes the active, closed form of the enzyme and presents coordinating side chains as a potential acid and base to drive catalysis); Burkholderia pseudomallei [Harmer 2010]

Inhibitors (-):
- 5-[(1R)-1-hydroxy-2-(phosphonoamino)ethyl]-D-lyxopyranose; Escherichia coli [Durka 2011]
- 5-[(1R)-2-[4,5-bis(hydroxymethyl)-1H-1,2,3-triazol-1-yl]-1-hydroxyethyl]-D-lyxopyranose (poor inhibitor); Escherichia coli [Durka 2011]
- 5-[(1R,2R)-2-carboxy-1,2-dihydroxyethyl]-D-lyxopyranose; Escherichia coli [Durka 2011]
- 5-[(1S,2S)-1,2-dihydroxy-2-phosphonoethyl]-D-lyxopyranose; Escherichia coli [Durka 2011]
- 5-{(1R)-1-hydroxy-2-[(methylsulfonyl)amino]ethyl}-D-lyxopyranose (poor inhibitor); Escherichia coli [Durka 2011]
- methyl 5-[(1R)-1-hydroxy-2-(phosphonooxy)ethyl]-alpha-D-lyxopyranoside; Escherichia coli [Durka 2011]
- methyl 5-[(1R)-1-hydroxy-2-(phosphonooxy)ethyl]-alpha-D-xylopyranoside; Escherichia coli [Durka 2011]
- methyl 5-[(1R,2R)-2-carboxy-1,2-dihydroxyethyl]-alpha-D-lyxopyranoside (poor inhibitor); Escherichia coli [Durka 2011]
- methyl 5-[(1S)-1-hydroxy-2-(phosphonooxy)ethyl]-alpha-D-lyxopyranoside (poor inhibitor); Escherichia coli [Durka 2011]
- methyl 5-[(1S,2S)-1,2-dihydroxy-2-phosphonoethyl]-alpha-D-lyxopyranoside; Escherichia coli [Durka 2011]

KM:
- 0.3 mM for D-sedoheptulose 7-phosphate (mutant enzyme D61A, in 20 mM HEPES, pH 8.0, 10 mM MgCl2, 10 mM KCl, at 37°C); Burkholderia pseudomallei [Harmer 2010]
- 0.4 mM for D-sedoheptulose 7-phosphate (wild type enzyme, in 20 mM HEPES, pH 8.0, 10 mM MgCl2, 10 mM KCl, at 37°C); Burkholderia pseudomallei [Harmer 2010]
- 0.5 mM for D-sedoheptulose 7-phosphate (pH 8.0, mutant enzyme R69Q); Escherichia coli [Taylor 2008]
- 0.5 mM for D-sedoheptulose 7-phosphate (pH not specified in the publication, temperature not specified in the publication); Helicobacter pylori [Yu 2016]
- 0.7 mM for D-sedoheptulose 7-phosphate (mutant enzyme H64Q, in 20 mM HEPES, pH 8.0, 10 mM MgCl2, 10 mM KCl, at 37°C); Burkholderia pseudomallei [Harmer 2010]
- 0.9 mM for D-sedoheptulose 7-phosphate (pH 8.0, wild-type enzyme); Escherichia coli [Taylor 2008]
- 1.2 mM for D-sedoheptulose 7-phosphate (pH 8.0, mutant enzyme H61Q); Escherichia coli [Taylor 2008]

kcat:
- 0.02 s-1 for D-sedoheptulose 7-phosphate (mutant enzyme D61A, in 20 mM HEPES, pH 8.0, 10 mM MgCl2, 10 mM KCl, at 37°C); Burkholderia pseudomallei [Harmer 2010]
- 0.07 s-1 for D-sedoheptulose 7-phosphate (mutant enzyme H64Q, in 20 mM HEPES, pH 8.0, 10 mM MgCl2, 10 mM KCl, at 37°C); Burkholderia pseudomallei [Harmer 2010]
- 0.23 s-1 for D-sedoheptulose 7-phosphate (pH 8.0, mutant enzyme H61Q); Escherichia coli [Taylor 2008]
- 0.44 s-1 for D-sedoheptulose 7-phosphate (pH 8.0, wild-type enzyme); Escherichia coli [Taylor 2008]
- 0.45 s-1 for D-sedoheptulose 7-phosphate (pH 8.0, mutant enzyme R69Q); Escherichia coli [Taylor 2008]
- 0.5 s-1 for D-sedoheptulose 7-phosphate (wild type enzyme, in 20 mM HEPES, pH 8.0, 10 mM MgCl2, 10 mM KCl, at 37°C); Burkholderia pseudomallei [Harmer 2010]
- 33.1 s-1 for D-sedoheptulose 7-phosphate (pH not specified in the publication, temperature not specified in the publication); Helicobacter pylori [Yu 2016]

kcat/KM:
- 0.07 mM-1 s-1 for D-sedoheptulose 7-phosphate (mutant enzyme D61A, in 20 mM HEPES, pH 8.0, 10 mM MgCl2, 10 mM KCl, at 37°C); Burkholderia pseudomallei [Harmer 2010]
- 0.1 mM-1 s-1 for D-sedoheptulose 7-phosphate (mutant enzyme H64Q, in 20 mM HEPES, pH 8.0, 10 mM MgCl2, 10 mM KCl, at 37°C); Burkholderia pseudomallei [Harmer 2010]
- 0.2 mM-1 s-1 for D-sedoheptulose 7-phosphate (pH 8.0, mutant enzyme H61Q); Escherichia coli [Taylor 2008]
- 0.5 mM-1 s-1 for D-sedoheptulose 7-phosphate (pH 8.0, wild-type enzyme); Escherichia coli [Taylor 2008]
- 0.9 mM-1 s-1 for D-sedoheptulose 7-phosphate (pH 8.0, mutant enzyme R69Q); Escherichia coli [Taylor 2008]
- 1.2 mM-1 s-1 for D-sedoheptulose 7-phosphate (wild type enzyme, in 20 mM HEPES, pH 8.0, 10 mM MgCl2, 10 mM KCl, at 37°C); Burkholderia pseudomallei [Harmer 2010]
- 71.9 mM-1 s-1 for D-sedoheptulose 7-phosphate (pH not specified in the publication, temperature not specified in the publication); Helicobacter pylori [Yu 2016]

Function:
- malfunction (gmhA mutant is severely defective for Caenorhabditis elegans biofilm formation and for flea blockage but only moderately defective in an in vitro biofilm assay. These results validate use of the Caenorhabditis elegans biofilm system to identify genes and pathways involved in Yersinia pestis flea blockage); Yersinia pestis [Darby 2005]
- malfunction (the gmhA mutant is substantially less virulent than the wild-type parent strain); [Haemophilus] ducreyi [Bauer 1998]
- physiological function (a knockout mutant exhibits a decreased growth rate and displays a deep rough type of lipopolysaccharide structure. It has a slight decrease in its motility and is more susceptible to novobiocin and detergents Triton X-100 and SDS. The adhesive capacity of the mutant to AGS cells is reduced significantly, and most of the infected cells don't show a classic hummingbird phenotype); Helicobacter pylori [Yu 2016]
- physiological function (phosphoheptose isomerase of Leptospira is vital for lipopolysaccharide biosynthesis); Leptospira interrogans [Umamaheswari 2010]

Localisation:
- cytosol; Escherichia coli [Brooke 1996b]

Variants:
- Glu64, His181, Thr169, Thr122 and His60 are critical for enzyme activity; Leptospira interrogans [Umamaheswari 2010]
- D169N (inactive); Escherichia coli [Taylor 2008]
- D61A (the mutant exhibits about 17fold reduced catalytic efficiency compared to the wild type enzyme); Burkholderia pseudomallei [Harmer 2010]
- D94N (kcat/Km for D-sedoheptulose 7-phosphate is 1.8fold higher than wild-type value); Escherichia coli [Taylor 2008]
- D98N (inactive); Burkholderia pseudomallei [Harmer 2010]
- E65N (inactive); Escherichia coli [Taylor 2008]
- E68Q (inactive); Burkholderia pseudomallei [Harmer 2010]
- H180Q (inactive); Escherichia coli [Taylor 2008]
- H61Q (kcat/Km for D-sedoheptulose 7-phosphate is 2.5fold lower than wild-type value); Escherichia coli [Taylor 2008]
- H64Q (the mutant exhibits 12fold reduced catalytic efficiency compared to the wild type enzyme); Burkholderia pseudomallei [Harmer 2010]
- Q172E (inactive); Escherichia coli [Taylor 2008]
- Q175E (inactive); Burkholderia pseudomallei [Harmer 2010]
- R69Q (inactive); Escherichia coli [Taylor 2008]
- T120A (inactive); Escherichia coli [Taylor 2008]
- T124A (inactive); Burkholderia pseudomallei [Harmer 2010]

Subunits:
- x * 20600, calculated from sequence; Escherichia coli [Brooke 1996b]
- x * 21495, calculated from sequence; Aneurinibacillus thermoaerophilus [Kneidinger 2001]
- x * 22000, SDS-PAGE; Burkholderia pseudomallei [Kim 2009]
- x * 25000, SDS-PAGE; Aneurinibacillus thermoaerophilus [Kneidinger 2001]
- dimer (2 * 24000, SDS-PAGE, 2 * 23100, calculated from sequence, 2 * 23200, mass spectrometry); Helicobacter pylori [Yu 2016]
- dimer (2 * 29000, SDS-PAGE); Escherichia coli [Valvano 2002]

Molecular weight:
- 20600 Da (x * 20600, calculated from sequence); Escherichia coli [Brooke 1996b]
- 21495 Da (x * 21495, calculated from sequence); Aneurinibacillus thermoaerophilus [Kneidinger 2001]
- 22000 Da (x * 22000, SDS-PAGE); Burkholderia pseudomallei [Kim 2009]
- 25000 Da (x * 25000, SDS-PAGE); Aneurinibacillus thermoaerophilus [Kneidinger 2001]
- 29000 Da (2 * 29000, SDS-PAGE); Escherichia coli [Valvano 2002]
- 40500 Da (gel filtration); Helicobacter pylori [Yu 2016]
- 60000-80000 Da (gel filtration); Escherichia coli [Valvano 2002]

pH optimum:
- 8 (assay at); Escherichia coli [Taylor 2008]

Crystal structure:
- hanging drop vapor diffusion method, crystal structures of GmhA in apo, substrate, and product-bound forms; Pseudomonas aeruginosa, Escherichia coli [Taylor 2008]
- sitting-drop vapour-diffusion method at room temperature, the crystal belong to the primitive orthorhombic space group P2(1)2(1)2(1), with unit-cell parameters a = 61.3, b = 84.2, c = 142.3 A; Burkholderia pseudomallei [Kim 2009]
- untagged enzyme, hanging drop vapor diffusion method, using 0.1 M Na-acetate, pH 4.6, 8% (w/v) PEG 4000; Burkholderia pseudomallei [Harmer 2010]

Cloning:
- cloned into the pLS88 vector; [Haemophilus] ducreyi [Bauer 1998]
- expressed in Escherichia coli Rosetta (DE3) cells; Burkholderia pseudomallei [Harmer 2010]
- expression in Escherichia coli; Burkholderia pseudomallei, Pseudomonas aeruginosa, Helicobacter pylori [Kim 2009, Taylor 2008, Yu 2016]
- overexpressed in Escherichia coli; Aneurinibacillus thermoaerophilus [Kneidinger 2001]

Purification:
- nickel-agarose column chromatography and Superdex 200 gel filtration; Burkholderia pseudomallei [Harmer 2010]

Application:
- medicine (determination of the three-dimensional structure of GmhA from Burkholderia pseudomallei to provide a structural template for the development of antibiotic adjuvants as antimelioidosis agents); Burkholderia pseudomallei [Kim 2009]

Enzyme: EC 5.3.1.28: D-sedoheptulose 7-phosphate isomerase.
Class: Isomerases > Intramolecular oxidoreductases > Interconverting aldoses and ketoses, and related compounds
Synonyms: GmhA, phosphoheptose isomerase, S7P isomerase, sedoheptulose 7-phosphate isomerase, sedoheptulose-7-phosphate isomerase
MetaCyc pathways: ADP-L-glycero-beta-D-manno-heptose biosynthesis; GDP-D-glycero-alpha-D-manno-heptose biosynthesis
KEGG pathways: Lipopolysaccharide biosynthesis
Protein:
- Burkholderia pseudomallei, Yersinia pestis, Escherichia coli [Kim 2009, Darby 2005, Durka 2011]
- gmhA (O25528); Helicobacter pylori, Helicobacter pylori 26695 [Yu 2016]
- gmhA (O87340); [Haemophilus] ducreyi [Bauer 1998]
- gmhA (P0A0Y5), gmhA (P0A0Y6) (gmhA (P0A0Y5): serogroup A; gmhA (P0A0Y6): serogroup B); Neisseria meningitidis [Valvano 2002]
- gmhA (P45093); Haemophilus influenzae [Brooke 1996a, Valvano 2002]
- gmhA (P63223); Salmonella enterica subsp. enterica serovar Typhimurium [Valvano 2002]
- gmhA (P63224); Escherichia coli [Kneidinger 2002, Taylor 2008, Valvano 2002]
- gmhA (P63224) (K12); Escherichia coli [Brooke 1996b]
- gmhA (P9WGG1); Mycobacterium tuberculosis, Mycobacterium tuberculosis H37Rv [Valvano 2002]
- gmhA (Q72RC1) (serovars Lai and Copenhageni); Leptospira interrogans [Umamaheswari 2010]
- gmhA (Q8ZBY7); Yersinia pestis [Valvano 2002]
- gmhA (Q93UJ2); Burkholderia pseudomallei, Burkholderia pseudomallei K96243 [Valvano 2002, Harmer 2010]
- gmhA (Q97EQ4); Clostridium acetobutylicum [Valvano 2002]
- gmhA (Q9AGY7); Aneurinibacillus thermoaerophilus [Kneidinger 2002, Valvano 2002]
- gmhA (Q9AGY7) (DSM 10155); Aneurinibacillus thermoaerophilus [Kneidinger 2001]
- gmhA (Q9AI36); Burkholderia mallei [Valvano 2002]
- gmhA (Q9HVZ0); Pseudomonas aeruginosa [Taylor 2008, Valvano 2002]
- gmhA (Q9KPY2); Vibrio cholerae [Valvano 2002]
- gmhA (Q9ZKZ1); Helicobacter pylori J99 [Valvano 2002]
- gmhA2 (Q9PMN3), gmhA1 (Q9PNE6); Campylobacter jejuni [Valvano 2002]
Names used:
- GmhA; Leptospira interrogans, Burkholderia pseudomallei, Escherichia coli, Helicobacter pylori [Umamaheswari 2010, Harmer 2010, Durka 2011, Yu 2016]
- HP0857; Helicobacter pylori [Yu 2016]
- phosphoheptose isomerase; Haemophilus influenzae, Escherichia coli, Clostridium acetobutylicum, Helicobacter pylori J99, Mycobacterium tuberculosis, Neisseria meningitidis, Pseudomonas aeruginosa, Salmonella enterica subsp. enterica serovar Typhimurium, Vibrio cholerae, Yersinia pestis, Aneurinibacillus thermoaerophilus, Campylobacter jejuni, Burkholderia mallei, Burkholderia pseudomallei, Leptospira interrogans [Brooke 1996a, Brooke 1996b, Valvano 2002, Umamaheswari 2010, Harmer 2010]
- S7P isomerase; Burkholderia pseudomallei [Harmer 2010]
- sedoheptulose 7-phosphate isomerase; Aneurinibacillus thermoaerophilus [Kneidinger 2002, Kneidinger 2001]
- sedoheptulose-7-phosphate isomerase; Burkholderia pseudomallei, Pseudomonas aeruginosa, Escherichia coli [Kim 2009, Taylor 2008]

References:
[Kim 2009] Kim, M.S.; Shin, D.H. A preliminary X-ray study of sedoheptulose-7-phosphate isomerase from Burkholderia pseudomallei (2009), Acta Crystallogr. Sect. F, 65, 1110-1112.
[Bauer 1998] Bauer, B.A.; Stevens, M.K.; Hansen, E.J. Involvement of the Haemophilus ducreyi gmhA gene product in lipooligosaccharide expression and virulence (1998), Infect. Immun., 66, 4290-4298.
[Darby 2005] Darby, C.; Ananth, S.L.; Tan, L.; Hinnebusch, B.J. Identification of gmhA, a Yersinia pestis gene required for flea blockage, by using a Caenorhabditis elegans biofilm system (2005), Infect. Immun., 73, 7236-7242.
[Brooke 1996a] Brooke, J.S.; Valvano, M.A. Molecular cloning of the Haemophilus influenzae gmhA (lpcA) gene encoding a phosphoheptose isomerase required for lipooligosaccharide biosynthesis (1996), J. Bacteriol., 178, 3339-3341.
[Kneidinger 2002] Kneidinger, B.; Marolda, C.; Graninger, M.; Zamyatina, A.; McArthur, F.; Kosma, P.; Valvano, M.A.; Messner, P. Biosynthesis pathway of ADP-L-glycero-beta-D-manno-heptose in Escherichia coli (2002), J. Bacteriol., 184, 363-369.
[Brooke 1996b] Brooke, J.S.; Valvano, M.A. Biosynthesis of inner core lipopolysaccharide in enteric bacteria identification and characterization of a conserved phosphoheptose isomerase (1996), J. Biol. Chem., 271, 3608-3614.
[Kneidinger 2001] Kneidinger, B.; Graninger, M.; Puchberger, M.; Kosma, P.; Messner, P. Biosynthesis of nucleotide-activated D-glycero-D-manno-heptose (2001), J. Biol. Chem., 276, 20935-20944.
[Taylor 2008] Taylor, P.L.; Blakely, K.M.; de Leon, G.P.; Walker, J.R.; McArthur, F.; Evdokimova, E.; Zhang, K.; Valvano, M.A.; Wright, G.D.; Junop, M.S. Structure and function of sedoheptulose-7-phosphate isomerase, a critical enzyme for lipopolysaccharide biosynthesis and a target for antibiotic adjuvants (2008), J. Biol. Chem., 283, 2835-2845.
[Valvano 2002] Valvano, M.A.; Messner, P.; Kosma, P. Novel pathways for biosynthesis of nucleotide-activated glycero-manno-heptose precursors of bacterial glycoproteins and cell surface polysaccharides (2002), Microbiology, 148, 1979-1989.
[Umamaheswari 2010] Umamaheswari, A.; Pradhan, D.; Hemanthkumar, M. Identification of potential Leptospira phosphoheptose isomerase inhibitors through virtual high-throughput screening (2010), Genomics Proteomics Bioinformatics, 8, 246-255.
[Harmer 2010] Harmer, N.J. The structure of sedoheptulose-7-phosphate isomerase from Burkholderia pseudomallei reveals a zinc binding site at the heart of the active site (2010), J. Mol. Biol., 400, 379-392.
[Durka 2011] Durka, M.; Tikad, A.; Perion, R.; Bosco, M.; Andaloussi, M.; Floquet, S.; Malacain, E.; Moreau, F.; Oxoby, M.; Gerusz, V.; Vincent, S.P. Systematic synthesis of inhibitors of the two first enzymes of the bacterial heptose biosynthetic pathway: towards antivirulence molecules targeting lipopolysaccharide biosynthesis (2011), Chemistry, 17, 11305-11313.
[Yu 2016] Yu, C.K.; Wang, C.J.; Chew, Y.; Wang, P.C.; Yin, H.S.; Kao, M.C. Functional characterization of Helicobacter pylori 26695 sedoheptulose 7-phosphate isomerase encoded by hp0857 and its association with lipopolysaccharide biosynthesis and adhesion (2016), Biochem. Biophys. Res. Commun., 477, 794-800 .